Candidate Homo sapiens genes, from OCR of the figure and alias matching: WNT16, WNT2B, PRICKLE3, WNT10B, RSPO3, STAR, WNT5A, FOSL1, PPP3CB, PPARD

Caption: (A) Protein-protein interaction network of differentially expressed gengs related to Wnt signaling pathway. (B) The targeting relationship of genes in regulation of Wnt signaling pathway.
Paper: Identification of potential miRNA-mRNA regulatory network and the key miRNAs in intramuscular and subcutaneous adipose. Hui Feng, et al. Front Vet Sci. 2022;9:976603. PMC9453844, F6
Pathway figure: Identification of potential miRNA-mRNA regulatory network and the key miRNAs in intramuscular and subcutaneous adipose
